2-(1H-indazol-4-yl)-6-(4-methanesulfonylpiperazin-1-ylmethyl)-4-morpholin-4-ylthieno(3,2-d)pyrimidine (part 4 of 6)
Homo sapiens, Comparative Toxicogenomics Database, MeSH C532162

- 2-(1H-indazol-4-yl)-6-(4-methanesulfonylpiperazin-1-ylmethyl)-4-morpholin-4-ylthieno(3,2-d)pyrimidine promotes the reaction [KRAS protein mutant form results in increased susceptibility to cobimetinib] (PMID 22084396)
- cobimetinib promotes the reaction [KRAS protein mutant form results in increased susceptibility to 2-(1H-indazol-4-yl)-6-(4-methanesulfonylpiperazin-1-ylmethyl)-4-morpholin-4-ylthieno(3,2-d)pyrimidine] (PMID 22084396)
- KRAS gene mutant form results in increased susceptibility to 2-(1H-indazol-4-yl)-6-(4-methanesulfonylpiperazin-1-ylmethyl)-4-morpholin-4-ylthieno(3,2-d)pyrimidine (PMID 23136191)
- KRAS protein mutant form results in increased susceptibility to 2-(1H-indazol-4-yl)-6-(4-methanesulfonylpiperazin-1-ylmethyl)-4-morpholin-4-ylthieno(3,2-d)pyrimidine (PMID 22084396)
- [PIK3CA gene mutant form results in increased susceptibility to 2-(1H-indazol-4-yl)-6-(4-methanesulfonylpiperazin-1-ylmethyl)-4-morpholin-4-ylthieno(3,2-d)pyrimidine] which results in increased expression of KYNU mRNA (PMID 20453058)
- TFEB mutant form inhibits the reaction [2-(1H-indazol-4-yl)-6-(4-methanesulfonylpiperazin-1-ylmethyl)-4-morpholin-4-ylthieno(3,2-d)pyrimidine results in increased expression of LAMP1 protein] (PMID 23000516)
- [PIK3CA gene mutant form results in increased susceptibility to 2-(1H-indazol-4-yl)-6-(4-methanesulfonylpiperazin-1-ylmethyl)-4-morpholin-4-ylthieno(3,2-d)pyrimidine] which results in decreased expression of LBHD1 mRNA (PMID 20453058)
- [PIK3CA gene mutant form results in increased susceptibility to 2-(1H-indazol-4-yl)-6-(4-methanesulfonylpiperazin-1-ylmethyl)-4-morpholin-4-ylthieno(3,2-d)pyrimidine] which results in decreased expression of LETM1 mRNA (PMID 20453058)
- [PIK3CA gene mutant form results in increased susceptibility to 2-(1H-indazol-4-yl)-6-(4-methanesulfonylpiperazin-1-ylmethyl)-4-morpholin-4-ylthieno(3,2-d)pyrimidine] which results in increased expression of LGALS8 mRNA (PMID 20453058)
- [PIK3CA gene mutant form results in increased susceptibility to 2-(1H-indazol-4-yl)-6-(4-methanesulfonylpiperazin-1-ylmethyl)-4-morpholin-4-ylthieno(3,2-d)pyrimidine] which results in decreased expression of LHX2 mRNA (PMID 20453058)
- [PIK3CA gene mutant form results in increased susceptibility to 2-(1H-indazol-4-yl)-6-(4-methanesulfonylpiperazin-1-ylmethyl)-4-morpholin-4-ylthieno(3,2-d)pyrimidine] which results in increased expression of LINC00173 mRNA (PMID 20453058)
- [PIK3CA gene mutant form results in increased susceptibility to 2-(1H-indazol-4-yl)-6-(4-methanesulfonylpiperazin-1-ylmethyl)-4-morpholin-4-ylthieno(3,2-d)pyrimidine] which results in decreased expression of LMNB2 mRNA (PMID 20453058)
- [PIK3CA gene mutant form results in increased susceptibility to 2-(1H-indazol-4-yl)-6-(4-methanesulfonylpiperazin-1-ylmethyl)-4-morpholin-4-ylthieno(3,2-d)pyrimidine] which results in increased expression of LNX1 mRNA (PMID 20453058)
- [PIK3CA gene mutant form results in increased susceptibility to 2-(1H-indazol-4-yl)-6-(4-methanesulfonylpiperazin-1-ylmethyl)-4-morpholin-4-ylthieno(3,2-d)pyrimidine] which results in decreased expression of LPCAT1 mRNA (PMID 20453058)
- [PIK3CA gene mutant form results in increased susceptibility to 2-(1H-indazol-4-yl)-6-(4-methanesulfonylpiperazin-1-ylmethyl)-4-morpholin-4-ylthieno(3,2-d)pyrimidine] which results in increased expression of LRIG1 mRNA (PMID 20453058)
- [PIK3CA gene mutant form results in increased susceptibility to 2-(1H-indazol-4-yl)-6-(4-methanesulfonylpiperazin-1-ylmethyl)-4-morpholin-4-ylthieno(3,2-d)pyrimidine] which results in increased expression of LRIG3 mRNA (PMID 20453058)
- [PIK3CA gene mutant form results in increased susceptibility to 2-(1H-indazol-4-yl)-6-(4-methanesulfonylpiperazin-1-ylmethyl)-4-morpholin-4-ylthieno(3,2-d)pyrimidine] which results in increased expression of LRP4 mRNA (PMID 20453058)
- [PIK3CA gene mutant form results in increased susceptibility to 2-(1H-indazol-4-yl)-6-(4-methanesulfonylpiperazin-1-ylmethyl)-4-morpholin-4-ylthieno(3,2-d)pyrimidine] which results in decreased expression of LRP8 mRNA (PMID 20453058)
- [PIK3CA gene mutant form results in increased susceptibility to 2-(1H-indazol-4-yl)-6-(4-methanesulfonylpiperazin-1-ylmethyl)-4-morpholin-4-ylthieno(3,2-d)pyrimidine] which results in decreased expression of LRRC59 mRNA (PMID 20453058)
- [PIK3CA gene mutant form results in increased susceptibility to 2-(1H-indazol-4-yl)-6-(4-methanesulfonylpiperazin-1-ylmethyl)-4-morpholin-4-ylthieno(3,2-d)pyrimidine] which results in decreased expression of LSM10 mRNA (PMID 20453058)
- [PIK3CA gene mutant form results in increased susceptibility to 2-(1H-indazol-4-yl)-6-(4-methanesulfonylpiperazin-1-ylmethyl)-4-morpholin-4-ylthieno(3,2-d)pyrimidine] which results in decreased expression of LYAR mRNA (PMID 20453058)
- [PIK3CA gene mutant form results in increased susceptibility to 2-(1H-indazol-4-yl)-6-(4-methanesulfonylpiperazin-1-ylmethyl)-4-morpholin-4-ylthieno(3,2-d)pyrimidine] which results in increased expression of LZTFL1 mRNA (PMID 20453058)
- [PIK3CA gene mutant form results in increased susceptibility to 2-(1H-indazol-4-yl)-6-(4-methanesulfonylpiperazin-1-ylmethyl)-4-morpholin-4-ylthieno(3,2-d)pyrimidine] which results in increased expression of MAGI1 mRNA (PMID 20453058)
- [PIK3CA gene mutant form results in increased susceptibility to 2-(1H-indazol-4-yl)-6-(4-methanesulfonylpiperazin-1-ylmethyl)-4-morpholin-4-ylthieno(3,2-d)pyrimidine] which results in increased expression of MALAT1 mRNA (PMID 20453058)
- [PIK3CA gene mutant form results in increased susceptibility to 2-(1H-indazol-4-yl)-6-(4-methanesulfonylpiperazin-1-ylmethyl)-4-morpholin-4-ylthieno(3,2-d)pyrimidine] which results in increased expression of MAN1A1 mRNA (PMID 20453058)
- [PIK3CA gene mutant form results in increased susceptibility to 2-(1H-indazol-4-yl)-6-(4-methanesulfonylpiperazin-1-ylmethyl)-4-morpholin-4-ylthieno(3,2-d)pyrimidine] which results in increased expression of MAP1LC3B mRNA (PMID 20453058)
- [N-acetylglucosaminono-1,5-lactone O-(phenylcarbamoyl)oxime co-treated with 2-(1H-indazol-4-yl)-6-(4-methanesulfonylpiperazin-1-ylmethyl)-4-morpholin-4-ylthieno(3,2-d)pyrimidine] results in decreased phosphorylation of MAP2K1 protein (PMID 23029544)
- [N-acetylglucosaminono-1,5-lactone O-(phenylcarbamoyl)oxime co-treated with 2-(1H-indazol-4-yl)-6-(4-methanesulfonylpiperazin-1-ylmethyl)-4-morpholin-4-ylthieno(3,2-d)pyrimidine] results in decreased phosphorylation of MAP2K2 protein (PMID 23029544)
- [PIK3CA gene mutant form results in increased susceptibility to 2-(1H-indazol-4-yl)-6-(4-methanesulfonylpiperazin-1-ylmethyl)-4-morpholin-4-ylthieno(3,2-d)pyrimidine] which results in decreased expression of MAP2K3 mRNA (PMID 20453058)
- [PIK3CA gene mutant form results in increased susceptibility to 2-(1H-indazol-4-yl)-6-(4-methanesulfonylpiperazin-1-ylmethyl)-4-morpholin-4-ylthieno(3,2-d)pyrimidine] which results in decreased expression of MAP6D1 mRNA (PMID 20453058)
- 2-(1H-indazol-4-yl)-6-(4-methanesulfonylpiperazin-1-ylmethyl)-4-morpholin-4-ylthieno(3,2-d)pyrimidine promotes the reaction [mirdametinib results in decreased phosphorylation of MAPK1 protein] (PMID 22415236)
- [U 0126 co-treated with 2-(1H-indazol-4-yl)-6-(4-methanesulfonylpiperazin-1-ylmethyl)-4-morpholin-4-ylthieno(3,2-d)pyrimidine] results in decreased phosphorylation of MAPK1 protein (PMID 22101421)
- 2-(1H-indazol-4-yl)-6-(4-methanesulfonylpiperazin-1-ylmethyl)-4-morpholin-4-ylthieno(3,2-d)pyrimidine promotes the reaction [mirdametinib results in decreased phosphorylation of MAPK3 protein] (PMID 22415236)
- [U 0126 co-treated with 2-(1H-indazol-4-yl)-6-(4-methanesulfonylpiperazin-1-ylmethyl)-4-morpholin-4-ylthieno(3,2-d)pyrimidine] results in decreased phosphorylation of MAPK3 protein (PMID 22101421)
- [PIK3CA gene mutant form results in increased susceptibility to 2-(1H-indazol-4-yl)-6-(4-methanesulfonylpiperazin-1-ylmethyl)-4-morpholin-4-ylthieno(3,2-d)pyrimidine] which results in decreased expression of MARCKSL1 mRNA (PMID 20453058)
- [PIK3CA gene mutant form results in increased susceptibility to 2-(1H-indazol-4-yl)-6-(4-methanesulfonylpiperazin-1-ylmethyl)-4-morpholin-4-ylthieno(3,2-d)pyrimidine] which results in increased expression of MARF1 mRNA (PMID 20453058)
- [PIK3CA gene mutant form results in increased susceptibility to 2-(1H-indazol-4-yl)-6-(4-methanesulfonylpiperazin-1-ylmethyl)-4-morpholin-4-ylthieno(3,2-d)pyrimidine] which results in increased expression of MBTD1 mRNA (PMID 20453058)
- [Sorafenib co-treated with 2-(1H-indazol-4-yl)-6-(4-methanesulfonylpiperazin-1-ylmethyl)-4-morpholin-4-ylthieno(3,2-d)pyrimidine] results in decreased expression of MCL1 protein (PMID 23036488)
- [PIK3CA gene mutant form results in increased susceptibility to 2-(1H-indazol-4-yl)-6-(4-methanesulfonylpiperazin-1-ylmethyl)-4-morpholin-4-ylthieno(3,2-d)pyrimidine] which results in decreased expression of MCM10 mRNA (PMID 20453058)
- [PIK3CA gene mutant form results in increased susceptibility to 2-(1H-indazol-4-yl)-6-(4-methanesulfonylpiperazin-1-ylmethyl)-4-morpholin-4-ylthieno(3,2-d)pyrimidine] which results in decreased expression of MCM3 mRNA (PMID 20453058)
- [PIK3CA gene mutant form results in increased susceptibility to 2-(1H-indazol-4-yl)-6-(4-methanesulfonylpiperazin-1-ylmethyl)-4-morpholin-4-ylthieno(3,2-d)pyrimidine] which results in decreased expression of MCM4 mRNA (PMID 20453058)
- [PIK3CA gene mutant form results in increased susceptibility to 2-(1H-indazol-4-yl)-6-(4-methanesulfonylpiperazin-1-ylmethyl)-4-morpholin-4-ylthieno(3,2-d)pyrimidine] which results in decreased expression of MCM5 mRNA (PMID 20453058)
- [PIK3CA gene mutant form results in increased susceptibility to 2-(1H-indazol-4-yl)-6-(4-methanesulfonylpiperazin-1-ylmethyl)-4-morpholin-4-ylthieno(3,2-d)pyrimidine] which results in decreased expression of MCM6 mRNA (PMID 20453058)
- [PIK3CA gene mutant form results in increased susceptibility to 2-(1H-indazol-4-yl)-6-(4-methanesulfonylpiperazin-1-ylmethyl)-4-morpholin-4-ylthieno(3,2-d)pyrimidine] which results in decreased expression of METTL1 mRNA (PMID 20453058)
- [PIK3CA gene mutant form results in increased susceptibility to 2-(1H-indazol-4-yl)-6-(4-methanesulfonylpiperazin-1-ylmethyl)-4-morpholin-4-ylthieno(3,2-d)pyrimidine] which results in decreased expression of METTL21A mRNA (PMID 20453058)
- [PIK3CA gene mutant form results in increased susceptibility to 2-(1H-indazol-4-yl)-6-(4-methanesulfonylpiperazin-1-ylmethyl)-4-morpholin-4-ylthieno(3,2-d)pyrimidine] which results in decreased expression of MFHAS1 mRNA (PMID 20453058)
- [PIK3CA gene mutant form results in increased susceptibility to 2-(1H-indazol-4-yl)-6-(4-methanesulfonylpiperazin-1-ylmethyl)-4-morpholin-4-ylthieno(3,2-d)pyrimidine] which results in increased expression of MGP mRNA (PMID 20453058)
- [PIK3CA gene mutant form results in increased susceptibility to 2-(1H-indazol-4-yl)-6-(4-methanesulfonylpiperazin-1-ylmethyl)-4-morpholin-4-ylthieno(3,2-d)pyrimidine] which results in decreased expression of MRPL12 mRNA (PMID 20453058)
- [PIK3CA gene mutant form results in increased susceptibility to 2-(1H-indazol-4-yl)-6-(4-methanesulfonylpiperazin-1-ylmethyl)-4-morpholin-4-ylthieno(3,2-d)pyrimidine] which results in decreased expression of MRPL14 mRNA (PMID 20453058)
- [PIK3CA gene mutant form results in increased susceptibility to 2-(1H-indazol-4-yl)-6-(4-methanesulfonylpiperazin-1-ylmethyl)-4-morpholin-4-ylthieno(3,2-d)pyrimidine] which results in decreased expression of MRPL17 mRNA (PMID 20453058)
- [PIK3CA gene mutant form results in increased susceptibility to 2-(1H-indazol-4-yl)-6-(4-methanesulfonylpiperazin-1-ylmethyl)-4-morpholin-4-ylthieno(3,2-d)pyrimidine] which results in decreased expression of MRPL23 mRNA (PMID 20453058)
- [PIK3CA gene mutant form results in increased susceptibility to 2-(1H-indazol-4-yl)-6-(4-methanesulfonylpiperazin-1-ylmethyl)-4-morpholin-4-ylthieno(3,2-d)pyrimidine] which results in decreased expression of MRPS12 mRNA (PMID 20453058)
- [PIK3CA gene mutant form results in increased susceptibility to 2-(1H-indazol-4-yl)-6-(4-methanesulfonylpiperazin-1-ylmethyl)-4-morpholin-4-ylthieno(3,2-d)pyrimidine] which results in decreased expression of MRPS6 mRNA (PMID 20453058)
- [PIK3CA gene mutant form results in increased susceptibility to 2-(1H-indazol-4-yl)-6-(4-methanesulfonylpiperazin-1-ylmethyl)-4-morpholin-4-ylthieno(3,2-d)pyrimidine] which results in decreased expression of MSH6 mRNA (PMID 20453058)
- [PIK3CA gene mutant form results in increased susceptibility to 2-(1H-indazol-4-yl)-6-(4-methanesulfonylpiperazin-1-ylmethyl)-4-morpholin-4-ylthieno(3,2-d)pyrimidine] which results in decreased expression of MTHFD1L mRNA (PMID 20453058)
- [2-(1H-indazol-4-yl)-6-(4-methanesulfonylpiperazin-1-ylmethyl)-4-morpholin-4-ylthieno(3,2-d)pyrimidine co-treated with Sorafenib] results in decreased activity of MTOR protein (PMID 23036488)
- [PIK3CA gene mutant form results in increased susceptibility to 2-(1H-indazol-4-yl)-6-(4-methanesulfonylpiperazin-1-ylmethyl)-4-morpholin-4-ylthieno(3,2-d)pyrimidine] which results in increased expression of MXI1 mRNA (PMID 20453058)
- [PIK3CA gene mutant form results in increased susceptibility to 2-(1H-indazol-4-yl)-6-(4-methanesulfonylpiperazin-1-ylmethyl)-4-morpholin-4-ylthieno(3,2-d)pyrimidine] which results in increased expression of N4BP2L1 mRNA (PMID 20453058)
- [PIK3CA gene mutant form results in increased susceptibility to 2-(1H-indazol-4-yl)-6-(4-methanesulfonylpiperazin-1-ylmethyl)-4-morpholin-4-ylthieno(3,2-d)pyrimidine] which results in increased expression of N4BP2L2 mRNA (PMID 20453058)
- [PIK3CA gene mutant form results in increased susceptibility to 2-(1H-indazol-4-yl)-6-(4-methanesulfonylpiperazin-1-ylmethyl)-4-morpholin-4-ylthieno(3,2-d)pyrimidine] which results in decreased expression of NANOS1 mRNA (PMID 20453058)
- NAT10 protein affects the susceptibility to 2-(1H-indazol-4-yl)-6-(4-methanesulfonylpiperazin-1-ylmethyl)-4-morpholin-4-ylthieno(3,2-d)pyrimidine (PMID 35877022)
- [PIK3CA gene mutant form results in increased susceptibility to 2-(1H-indazol-4-yl)-6-(4-methanesulfonylpiperazin-1-ylmethyl)-4-morpholin-4-ylthieno(3,2-d)pyrimidine] which results in increased expression of NBR1 mRNA (PMID 20453058)
- [PIK3CA gene mutant form results in increased susceptibility to 2-(1H-indazol-4-yl)-6-(4-methanesulfonylpiperazin-1-ylmethyl)-4-morpholin-4-ylthieno(3,2-d)pyrimidine] which results in decreased expression of NCS1 mRNA (PMID 20453058)
- [PIK3CA gene mutant form results in increased susceptibility to 2-(1H-indazol-4-yl)-6-(4-methanesulfonylpiperazin-1-ylmethyl)-4-morpholin-4-ylthieno(3,2-d)pyrimidine] which results in decreased expression of NDUFAF4 mRNA (PMID 20453058)
- [PIK3CA gene mutant form results in increased susceptibility to 2-(1H-indazol-4-yl)-6-(4-methanesulfonylpiperazin-1-ylmethyl)-4-morpholin-4-ylthieno(3,2-d)pyrimidine] which results in decreased expression of NDUFAF8 mRNA (PMID 20453058)
- [PIK3CA gene mutant form results in increased susceptibility to 2-(1H-indazol-4-yl)-6-(4-methanesulfonylpiperazin-1-ylmethyl)-4-morpholin-4-ylthieno(3,2-d)pyrimidine] which results in increased expression of NEAT1 mRNA (PMID 20453058)
- [PIK3CA gene mutant form results in increased susceptibility to 2-(1H-indazol-4-yl)-6-(4-methanesulfonylpiperazin-1-ylmethyl)-4-morpholin-4-ylthieno(3,2-d)pyrimidine] which results in decreased expression of NEK6 mRNA (PMID 20453058)
- [PIK3CA gene mutant form results in increased susceptibility to 2-(1H-indazol-4-yl)-6-(4-methanesulfonylpiperazin-1-ylmethyl)-4-morpholin-4-ylthieno(3,2-d)pyrimidine] which results in increased expression of NHLRC3 mRNA (PMID 20453058)
- [PIK3CA gene mutant form results in increased susceptibility to 2-(1H-indazol-4-yl)-6-(4-methanesulfonylpiperazin-1-ylmethyl)-4-morpholin-4-ylthieno(3,2-d)pyrimidine] which results in decreased expression of NOLC1 mRNA (PMID 20453058)
- [PIK3CA gene mutant form results in increased susceptibility to 2-(1H-indazol-4-yl)-6-(4-methanesulfonylpiperazin-1-ylmethyl)-4-morpholin-4-ylthieno(3,2-d)pyrimidine] which results in decreased expression of NOP16 mRNA (PMID 20453058)
- [PIK3CA gene mutant form results in increased susceptibility to 2-(1H-indazol-4-yl)-6-(4-methanesulfonylpiperazin-1-ylmethyl)-4-morpholin-4-ylthieno(3,2-d)pyrimidine] which results in decreased expression of NOP56 mRNA (PMID 20453058)
- [PIK3CA gene mutant form results in increased susceptibility to 2-(1H-indazol-4-yl)-6-(4-methanesulfonylpiperazin-1-ylmethyl)-4-morpholin-4-ylthieno(3,2-d)pyrimidine] which results in increased expression of NPHP3 mRNA (PMID 20453058)
- [PIK3CA gene mutant form results in increased susceptibility to 2-(1H-indazol-4-yl)-6-(4-methanesulfonylpiperazin-1-ylmethyl)-4-morpholin-4-ylthieno(3,2-d)pyrimidine] which results in increased expression of NR1D2 mRNA (PMID 20453058)
- [PIK3CA gene mutant form results in increased susceptibility to 2-(1H-indazol-4-yl)-6-(4-methanesulfonylpiperazin-1-ylmethyl)-4-morpholin-4-ylthieno(3,2-d)pyrimidine] which results in increased expression of NR3C1 mRNA (PMID 20453058)
- NRG1 results in decreased susceptibility to 2-(1H-indazol-4-yl)-6-(4-methanesulfonylpiperazin-1-ylmethyl)-4-morpholin-4-ylthieno(3,2-d)pyrimidine (PMID 19509167)
- [PIK3CA gene mutant form results in increased susceptibility to 2-(1H-indazol-4-yl)-6-(4-methanesulfonylpiperazin-1-ylmethyl)-4-morpholin-4-ylthieno(3,2-d)pyrimidine] which results in increased expression of NSD3 mRNA (PMID 20453058)
- [PIK3CA gene mutant form results in increased susceptibility to 2-(1H-indazol-4-yl)-6-(4-methanesulfonylpiperazin-1-ylmethyl)-4-morpholin-4-ylthieno(3,2-d)pyrimidine] which results in decreased expression of NT5DC2 mRNA (PMID 20453058)
- [PIK3CA gene mutant form results in increased susceptibility to 2-(1H-indazol-4-yl)-6-(4-methanesulfonylpiperazin-1-ylmethyl)-4-morpholin-4-ylthieno(3,2-d)pyrimidine] which results in decreased expression of NTMT1 mRNA (PMID 20453058)
- [PIK3CA gene mutant form results in increased susceptibility to 2-(1H-indazol-4-yl)-6-(4-methanesulfonylpiperazin-1-ylmethyl)-4-morpholin-4-ylthieno(3,2-d)pyrimidine] which results in increased expression of NUMA1 mRNA (PMID 20453058)
- [PIK3CA gene mutant form results in increased susceptibility to 2-(1H-indazol-4-yl)-6-(4-methanesulfonylpiperazin-1-ylmethyl)-4-morpholin-4-ylthieno(3,2-d)pyrimidine] which results in decreased expression of NXT1 mRNA (PMID 20453058)
- [PIK3CA gene mutant form results in increased susceptibility to 2-(1H-indazol-4-yl)-6-(4-methanesulfonylpiperazin-1-ylmethyl)-4-morpholin-4-ylthieno(3,2-d)pyrimidine] which results in increased expression of OGA mRNA (PMID 20453058)
- OGT mutant form results in increased susceptibility to 2-(1H-indazol-4-yl)-6-(4-methanesulfonylpiperazin-1-ylmethyl)-4-morpholin-4-ylthieno(3,2-d)pyrimidine (PMID 23029544)
- [PIK3CA gene mutant form results in increased susceptibility to 2-(1H-indazol-4-yl)-6-(4-methanesulfonylpiperazin-1-ylmethyl)-4-morpholin-4-ylthieno(3,2-d)pyrimidine] which results in increased expression of OPTN mRNA (PMID 20453058)
- [PIK3CA gene mutant form results in increased susceptibility to 2-(1H-indazol-4-yl)-6-(4-methanesulfonylpiperazin-1-ylmethyl)-4-morpholin-4-ylthieno(3,2-d)pyrimidine] which results in decreased expression of OSGIN1 mRNA (PMID 20453058)
- [PIK3CA gene mutant form results in increased susceptibility to 2-(1H-indazol-4-yl)-6-(4-methanesulfonylpiperazin-1-ylmethyl)-4-morpholin-4-ylthieno(3,2-d)pyrimidine] which results in increased expression of P2RY10 mRNA (PMID 20453058)
- [PIK3CA gene mutant form results in increased susceptibility to 2-(1H-indazol-4-yl)-6-(4-methanesulfonylpiperazin-1-ylmethyl)-4-morpholin-4-ylthieno(3,2-d)pyrimidine] which results in decreased expression of P2RY2 mRNA (PMID 20453058)
- [PIK3CA gene mutant form results in increased susceptibility to 2-(1H-indazol-4-yl)-6-(4-methanesulfonylpiperazin-1-ylmethyl)-4-morpholin-4-ylthieno(3,2-d)pyrimidine] which results in decreased expression of PA2G4 mRNA (PMID 20453058)
- [PIK3CA gene mutant form results in increased susceptibility to 2-(1H-indazol-4-yl)-6-(4-methanesulfonylpiperazin-1-ylmethyl)-4-morpholin-4-ylthieno(3,2-d)pyrimidine] which results in decreased expression of PANK1 mRNA (PMID 20453058)
- 2-(1H-indazol-4-yl)-6-(4-methanesulfonylpiperazin-1-ylmethyl)-4-morpholin-4-ylthieno(3,2-d)pyrimidine promotes the reaction [cobimetinib results in increased cleavage of PARP1 protein] (PMID 22084396)
- 2-(1H-indazol-4-yl)-6-(4-methanesulfonylpiperazin-1-ylmethyl)-4-morpholin-4-ylthieno(3,2-d)pyrimidine promotes the reaction [Doxorubicin results in increased cleavage of PARP1 protein] (PMID 20826841)
- cobimetinib promotes the reaction [2-(1H-indazol-4-yl)-6-(4-methanesulfonylpiperazin-1-ylmethyl)-4-morpholin-4-ylthieno(3,2-d)pyrimidine results in increased cleavage of PARP1 protein] (PMID 22084396)
- Dexamethasone promotes the reaction [2-(1H-indazol-4-yl)-6-(4-methanesulfonylpiperazin-1-ylmethyl)-4-morpholin-4-ylthieno(3,2-d)pyrimidine results in increased cleavage of PARP1 protein] (PMID 23318440)
- Doxorubicin promotes the reaction [2-(1H-indazol-4-yl)-6-(4-methanesulfonylpiperazin-1-ylmethyl)-4-morpholin-4-ylthieno(3,2-d)pyrimidine results in increased cleavage of PARP1 protein] (PMID 20826841)
- [PIK3CA gene mutant form results in increased susceptibility to 2-(1H-indazol-4-yl)-6-(4-methanesulfonylpiperazin-1-ylmethyl)-4-morpholin-4-ylthieno(3,2-d)pyrimidine] which results in increased cleavage of PARP1 protein (PMID 20453058)
- [PTEN gene mutant form results in increased susceptibility to 2-(1H-indazol-4-yl)-6-(4-methanesulfonylpiperazin-1-ylmethyl)-4-morpholin-4-ylthieno(3,2-d)pyrimidine] which results in increased cleavage of PARP1 protein (PMID 20453058)
- [PIK3CA gene mutant form results in increased susceptibility to 2-(1H-indazol-4-yl)-6-(4-methanesulfonylpiperazin-1-ylmethyl)-4-morpholin-4-ylthieno(3,2-d)pyrimidine] which results in increased expression of PBLD mRNA (PMID 20453058)
- [PIK3CA gene mutant form results in increased susceptibility to 2-(1H-indazol-4-yl)-6-(4-methanesulfonylpiperazin-1-ylmethyl)-4-morpholin-4-ylthieno(3,2-d)pyrimidine] which results in increased expression of PCMTD2 mRNA (PMID 20453058)
- 2-(1H-indazol-4-yl)-6-(4-methanesulfonylpiperazin-1-ylmethyl)-4-morpholin-4-ylthieno(3,2-d)pyrimidine inhibits the reaction [N-(2,3-dichloro-4-hydroxyphenyl)-1-methylcyclohexanecarboxamide results in increased expression of PCNA protein] (PMID 33484789)
- 2-(1H-indazol-4-yl)-6-(4-methanesulfonylpiperazin-1-ylmethyl)-4-morpholin-4-ylthieno(3,2-d)pyrimidine promotes the reaction [Fulvestrant inhibits the reaction [Estradiol results in increased expression of PCNA protein]] (PMID 33484789)
- 2-(1H-indazol-4-yl)-6-(4-methanesulfonylpiperazin-1-ylmethyl)-4-morpholin-4-ylthieno(3,2-d)pyrimidine promotes the reaction [Fulvestrant inhibits the reaction [N-(2,3-dichloro-4-hydroxyphenyl)-1-methylcyclohexanecarboxamide results in increased expression of PCNA protein]] (PMID 33484789)
- [Fulvestrant co-treated with 2-(1H-indazol-4-yl)-6-(4-methanesulfonylpiperazin-1-ylmethyl)-4-morpholin-4-ylthieno(3,2-d)pyrimidine] results in decreased expression of PCNA protein (PMID 33484789)
- Fulvestrant promotes the reaction [2-(1H-indazol-4-yl)-6-(4-methanesulfonylpiperazin-1-ylmethyl)-4-morpholin-4-ylthieno(3,2-d)pyrimidine inhibits the reaction [N-(2,3-dichloro-4-hydroxyphenyl)-1-methylcyclohexanecarboxamide results in increased expression of PCNA protein]] (PMID 33484789)
- [PIK3CA gene mutant form results in increased susceptibility to 2-(1H-indazol-4-yl)-6-(4-methanesulfonylpiperazin-1-ylmethyl)-4-morpholin-4-ylthieno(3,2-d)pyrimidine] which results in increased expression of PDK4 mRNA (PMID 20453058)
- [PIK3CA gene mutant form results in increased susceptibility to 2-(1H-indazol-4-yl)-6-(4-methanesulfonylpiperazin-1-ylmethyl)-4-morpholin-4-ylthieno(3,2-d)pyrimidine] which results in increased expression of PDPR mRNA (PMID 20453058)
- [PIK3CA gene mutant form results in increased susceptibility to 2-(1H-indazol-4-yl)-6-(4-methanesulfonylpiperazin-1-ylmethyl)-4-morpholin-4-ylthieno(3,2-d)pyrimidine] which results in decreased expression of PDXK mRNA (PMID 20453058)
- [PIK3CA gene mutant form results in increased susceptibility to 2-(1H-indazol-4-yl)-6-(4-methanesulfonylpiperazin-1-ylmethyl)-4-morpholin-4-ylthieno(3,2-d)pyrimidine] which results in decreased expression of PFKP mRNA (PMID 20453058)
- [PIK3CA gene mutant form results in increased susceptibility to 2-(1H-indazol-4-yl)-6-(4-methanesulfonylpiperazin-1-ylmethyl)-4-morpholin-4-ylthieno(3,2-d)pyrimidine] which results in decreased expression of PGP mRNA (PMID 20453058)
- 2-(1H-indazol-4-yl)-6-(4-methanesulfonylpiperazin-1-ylmethyl)-4-morpholin-4-ylthieno(3,2-d)pyrimidine binds to and results in decreased activity of PGR protein (PMID 25752796)
- [PIK3CA gene mutant form results in increased susceptibility to 2-(1H-indazol-4-yl)-6-(4-methanesulfonylpiperazin-1-ylmethyl)-4-morpholin-4-ylthieno(3,2-d)pyrimidine] which results in increased expression of PGR mRNA (PMID 20453058)
- [PIK3CA gene mutant form results in increased susceptibility to 2-(1H-indazol-4-yl)-6-(4-methanesulfonylpiperazin-1-ylmethyl)-4-morpholin-4-ylthieno(3,2-d)pyrimidine] which results in increased expression of PHC3 mRNA (PMID 20453058)
- [PIK3CA gene mutant form results in increased susceptibility to 2-(1H-indazol-4-yl)-6-(4-methanesulfonylpiperazin-1-ylmethyl)-4-morpholin-4-ylthieno(3,2-d)pyrimidine] which results in increased expression of PHLDA1 mRNA (PMID 20453058)
- [PIK3CA gene mutant form results in increased susceptibility to 2-(1H-indazol-4-yl)-6-(4-methanesulfonylpiperazin-1-ylmethyl)-4-morpholin-4-ylthieno(3,2-d)pyrimidine] which results in decreased expression of PHLDA2 mRNA (PMID 20453058)
